Reaction: ATP + L-Isoleucine + (-)-Jasmonic acid <-> Diphosphate + AMP + Jasmonoyl-L-isoleucine (SABIO-RK)

Arabidopsis thaliana: jasmonoyl-L-amino acid ligase (EC 6.3.2.52), JAR1 (Q9SKE2). Source: Structural basis of jasmonate- amido synthetase FIN219 in complex with glutathione S-transferase FIP1 during the JA signal regulation (PMID 28223489).
  L-Isoleucine + ATP + (-)-Jasmonic acid => Diphosphate + AMP + Jasmonoyl-L-isoleucine; cofactor Mg2+; rate law Michaelis-Menten; recombinant; 25 °C; concentration(L-Isoleucine) 0.001 M, concentration(ATP) 0.0001 to 0.005 M, concentration(Mg2+) 0.005 M, Vmax 8.568e-07 ± 2.497e-07 mol s^-1 g^-1, Km(ATP) 1.212e-05 ± 4.43e-06 M, concentration((-)-Jasmonic acid) 0.002 M
  (-)-Jasmonic acid + ATP + L-Isoleucine => AMP + Diphosphate + Jasmonoyl-L-isoleucine; cofactor Mg2+
  (-)-Jasmonic acid + L-Isoleucine + ATP => Diphosphate + Jasmonoyl-L-isoleucine + AMP; cofactor Mg2+
  L-Isoleucine + ATP + (-)-Jasmonic acid => Diphosphate + AMP + Jasmonoyl-L-isoleucine; cofactor Mg2+; recombinant; 25 °C; concentration(L-Isoleucine) 0.001 M, Kd(ATP) 8.03e-05 ± 9.6e-06 M, rate const. 0.0175 ± 0.0067 s^-1, concentration(Mg2+) 0.001 M, concentration((-)-Jasmonic acid) 0.001 M, Vmax 4.23e-07 ± 8.317e-08 mol s^-1 g^-1, rate const. 2180 ± 530 M^-1 s^-1, Kd((-)-Jasmonic acid) 0.00034 ± 0.0002 M, kcat 0.0272 ± 0.005 s^-1, concentration(ATP) 0.0001 to 0.001 M
Arabidopsis thaliana: jasmonoyl-L-amino acid ligase (EC 6.3.2.52), JAR1 (Q9SKE2), GSTU20 (Q8L7C9). Source: Structural basis of jasmonate- amido synthetase FIN219 in complex with glutathione S-transferase FIP1 during the JA signal regulation (PMID 28223489).
  ATP + (-)-Jasmonic acid + L-Isoleucine => Jasmonoyl-L-isoleucine + Diphosphate + AMP; cofactor Mg2+; rate law Michaelis-Menten; recombinant; 25 °C; Vmax 1.62e-06 ± 7.017e-08 mol s^-1 g^-1, concentration(L-Isoleucine) 0.001 M, concentration(ATP) 0.0001 to 0.005 M, concentration((-)-Jasmonic acid) 0.002 M, concentration(Mg2+) 0.005 M, Km(ATP) 1.312e-05 ± 6.76e-06 M
  ATP + (-)-Jasmonic acid + L-Isoleucine => AMP + Diphosphate + Jasmonoyl-L-isoleucine; cofactor Mg2+; recombinant; 25 °C; rate const. 0.00481 ± 0.0042 s^-1, Vmax 9.862e-07 ± 6.6e-08 mol s^-1 g^-1, concentration(Mg2+) 0.001 M, Kd(ATP) 4.63e-05 ± 5.4e-06 M, concentration((-)-Jasmonic acid) 0.001 M, rate const. 1040 ± 180 M^-1 s^-1, Kd((-)-Jasmonic acid) 0.00016 ± 0.0001 M, concentration(ATP) 0.0001 to 0.001 M, concentration(L-Isoleucine) 0.001 M, kcat 0.0632 ± 0.0001 s^-1